A schematic representation showing 17Beta-estradiol inhibition of uPA and MMP-9 expression, and cell motility via suppression of JNK1/2 pathway in human LoVo colon cancer cells
JNK suppression is essential for 17β-Estradiol inhibits prostaglandin E2-Induced uPA and MMP-9 expressions and cell migration in human LoVo colon cancer cells. Hsi-Hsien Hsu, et al. J Biomed Sci. 2011;18(1):61-61. PMC3179949, Figure 6

A schematic representation showing 17β-estradiol inhibition of uPA and MMP-9 expression, and cell motility via suppression of JNK1/2 pathway in human LoVo colon cancer cells. Administration of prostaglandin E2 (PGE2) rapidly activates kinase such as JNK1/2, thus leading to the expression of downstream targets including uPA and MMP-9, which further promotes cellular motility in human LoVo cancer cells. However, PGE2 treatment shows no effects on regulation of tPA, MMP-2, PAI-1 and TIMPs (TIMP-1, TIMP-2, TIMP-3 and TIMP-4). Estrogen receptor is activated by 17β-estradiol binding to form 17β-estradiol-ER complex. 17β-Estradiol-ER complex presents the properties of anti-cancer by downregulating expression of uPA amd MMP-9 via deactivation of JNK1/2 in LoVo cells. It suggests that 17β-estradiol might inhibit PGE2-induced motility of human LoVo colon cancer cells.

Automatic matches of the figure's words to Homo sapiens gene names (unchecked): NMB, TIMP1, TIMP2, TIMP3
